Pathway figure: Targeting LIM kinase in cancer and neurofibromatosis
Paper: Targeting LIM kinase in cancer and neurofibromatosis. Roni Rak, et al. Cell Cycle. 2014 May 1;13(9):1360-1361. PMC4050127
Automatic matches of the figure's words to Homo sapiens gene names (unchecked): NF1, RHOA, RAC1, LIMK2

Caption: Figure 1. LIM kinases tumor progression function is tightly regulated by major oncogene and tumor supressors. The actin-depolymerizing factor (ADF)/cofilin family of proteins plays a prominent role in promoting actin depolymerization. Cofilin is phosphorylated mainly by LIMK1 and LIMK2. In its phosphorylated state, cofilin is inactive. The unphosphorylated active cofilin induces severing of actin filaments and participates in many cellular functions critical for normal and cancer cells, such as cell migration, cell cycle, and neuronal differentiation. LIMK activation is regulated by Rho family GTPases, which are themselves targets for Ras activity. In general, LIMK2 is activated by Rho, whereas LIMK1 is activated by Rac1. Neurofibromin 1 (NF1) regulates LIMK activity through several pathways: its GRD domain inhibits the Ras-dependent pathway and independently also inhibits a Rho-dependent pathway, which activates LIMK2; the pre-GRD domain inhibits the Ras-independent Rac1-activation pathway, which regulates LIMK1; and NF1 also directly inhibits ROCK-induced phosphorylation of LIMK2. LIMK2 is a cancer cell-survival factor that mediates p53-mediated survival of cancer cells following DNA damage. In addition, LIMK2 is directly activated by Aurora A and is a key oncogenic effector of this kinase. We suggest that inhibition of LIMK2 has promising therapeutic potential for cancer cells characterized by LIMK2 overactivation or by overactivation of LIMK2 upstream signaling pathways such as those of RhoA, p53, and Aurora A kinase.
